Ortholog: magnesium transporter
KEGG ortholog K03284
Symbol: corA

Genes in model organisms
* Escherichia coli K-12 MG1655: corA
* Bacillus subtilis subsp. subtilis 168: yfjQ
* Mycobacterium tuberculosis H37Rv: corA
* Pseudomonas aeruginosa PAO1: corA
* Synechocystis sp. PCC 6803: sll0507, sll0671
